PTPRM (Homo sapiens): relations recorded in HumanCyc
Pathway Commons derived these pairs by rule from the database's reactions. Any PMIDs belong to those reactions, and may not test the pair.

PTPRM catalyses a step that precedes the step catalysed by SELENOO [PMID 30270044]; TPST1 [PMID 9501187]; TPST2.